Pathway figure: FSHR is expressed in multiple organs related to metabolic diseases and FSH/FSHR participates in the regulation of cellular activities and metabolic processes
Paper: Roles of follicle stimulating hormone and its receptor in human metabolic diseases and cancer. Di Sun, et al. Am J Transl Res. 2020;12(7):3116-3132. PMC7407683, F1
Possible Homo sapiens genes, matched automatically to the figure's text: FSHR, MTOR, UCP1, LDLR, FAS, LPL, RARB, RDH10, DGAT2

Caption: FSHR is expressed in multiple organs related to metabolic diseases and FSH/FSHR participates in the regulation of cellular activities and metabolic processes. FSHR in adipose tissue regulates thermogenesis/beiging of white adipocytes through cAMP-Ucp1-mitochondria pathway. Also, it regulates retinoic acid metabolism, fatty acid metabolism, PPAR signaling pathway and adipocyte apoptosis by regulating Rdh10, dgat2, Acsl3, Dci, AdipoQ, Lpl, RarB and Fas respectively. Meanwhile, FSHR upregulates Ca2+ and CREB by binding with FSH. CREB can not only promotes lipogenesis through upregulating C/EBPα, Fas, Lpl and perilipin, but also increase fatty acids and tryglyceride level by activating PPARγ signaling pathway. FSHR in liver and HepG2 cells regulates LDL-R and reduces the endocytosis of LDL-C, which then contributes to lipid accumulation. The binding of FSH to FSHR in vascular endothelial cells activates Gαs, AC/cAMP/PAK, PI3K/Akt/mTOR, NF-kB and VCAM-1 successively, and finally causes monocyte adhesion. FSHR in osteoclast and their precursors enhances MEK/Erk, NF-kB, Akt and Ik-Bα phosphorylation, which then promotes RANKL induced osteoclastogenesis and osteoclast differentiation and activation. Besides, FSHR promotes osteoclast differentiation and activation through TRAP, MMP-9, CathepsinK, IL-1β, IL-6 and TNF-α. FSHR in the ovary is associated with oosphere stimulation and ovulation, and modulate skeletal metabolism by regulating estrogen. FSHR in ovarian epithelial tumors stimulates OCT4 and Gankyrin induced cancer cell proliferation and also enhances EMT through PI3K/Akt-Snail signaling pathway. Also, FSHR upregulates VEGF and angiogenesis in ovarian cancer by triggering ROS expression. FSHR in non-gonadal endocrine tumors is supposed to be involved in cancer cell proliferation and angiogenesis.
